Short-chain fatty acids participate in the gut-brain axis influencing brain physiology
The role of fatty acids in neurodegenerative diseases: mechanistic insights and therapeutic strategies. Yufei Yang, et al. J Lipid Res. 2025 Dec;66(12). PMC12723386, F1

Short-chain fatty acids participate in the gut-brain axis influencing brain physiology. SCFAs produced by probiotic fermentation of dietary fibers can influence brain physiology through neurotransmitter pathway, endocrine pathway, neuroinflammatory pathway, modulation of blood-brain barrier permeability, and epigenetic regulation pathway. SCFAs promote the production and transport of 5-HT, also enter the brain and elevate the levels of GABA and glutamate (Glu). In the gut, SCFAs bind to free fatty acid receptors (FFARs) on enteroendocrine cells (L cells), promoting the secretion of glucagon-like peptide-1 (GLP-1), peptide YY (PYY), and leptin into the systemic circulation, which then transmit signals to the brain. After being absorbed into the bloodstream via monocarboxylate transporters in intestinal cells, SCFAs can inhibit the secretion of proinflammatory factors by binding to FFARs on inflammatory cells such as dendritic cells, macrophages, and microglia, thereby suppressing neuroinflammation. SCFAs can protect the blood-brain barrier (BBB) by either increasing the number of tight junctions between vascular endothelial cells in the barrier or suppressing inflammatory responses. SCFAs entering the brain can inhibit histone deacetylases, thereby promoting brain-derived neurotrophic factor (BDNF) synthesis to protect neurons. It can also promote the expression of parkin protein by the PRKN gene, thereby inducing mitophagy of damaged mitochondria or by upregulating the expression of hypothalamic corticotropin-releasing hormone receptor type 2; 5-HT, 5-hydroxytryptamine; CHR, corticotropin-releasing hormone receptor; CLDN, claudin; CRHR2, corticotropin-releasing hormone receptor type 2; DC, dendritic cell; GABA, γ-aminobutyric acid; GC, glucocorticoid; GLP-1, glucagon-like peptide-1; Glu, glutamate; HDAC, histone deacetylase; PYY, peptide YY; SCFA, short-chain fatty acid; TNF-α, tumor necrosis factor-alpha; ZO-1, zonula occludens-1

Possible Homo sapiens genes, matched automatically to the figure's text: BDNF, GC, PYY, PRKN
